Causal activity model. Organism: Homo sapiens.

1. activity of CMPK1 [PMID 11912132]
   is causally upstream of or within UDP biosynthetic process [PMID 11912132]

2. UMP kinase activity, enabled by CMPK1 [PMID 11912132]

Gene products: CMPK1

Model: CMPK1 (HGNC:18170)